Heme O biosynthesis in Azorhizobium caulinodans (strain ATCC 43989 / DSM 5975 / JCM 20966 / LMG 6465 / NBRC 14845 / NCIMB 13405 / ORS 571)

Class: Porphyrin-containing compound metabolism

Sub-pathway: heme O from protoheme
Step 1 of 1: Protoheme IX farnesyltransferase, gene ctaB (AZC_2958), UniProt A8IDL3, EC 2.5.1.141
  heme b + (2E,6E)-farnesyl diphosphate + H2O = Fe(II)-heme o + diphosphate [RHEA:28070]
  Location: Cell inner membrane; Multi-pass membrane protein
  Evidence for the pathway: by sequence model
